Psmc1: innate immunity interactions
Curated in InnateDB. Organism: Mus musculus.

Eed physically associates with Psmc1 (physical association). coimmunoprecipitation, stem cell, embryo, PMID 24457600